MNXR202157: reaction in the MetaNetX namespace

Reaction: acetyl-CoA + 5 malonyl-CoA + holo-[polyketide synthase] + 5 NADPH = 5 CO2 + dodecapentaneoyl-[polyketide synthase] + 5 NADP(+) + 6 CoA + 5 H2O
Not balanced or not checked.
Compounds:
- acetyl-CoA (MNXM1104266; chebi:57288), C23H34N7O17P3S, charge -4, SMILES CC(=O)SCCNC(=O)CCNC(=O)[C@H](O)C(C)(C)COP(=O)([O-])OP(=O)([O-])OC[C@H]1O[C@@H](N2C=NC3=C2N=CN=C3N)[C@H](O)[C@@H]1OP(=O)([O-])[O-]
- malonyl-CoA (MNXM1106093; chebi:57384), C24H33N7O19P3S, charge -5, SMILES CC(C)(COP(=O)([O-])OP(=O)([O-])OC[C@H]1O[C@@H](N2C=NC3=C2N=CN=C3N)[C@H](O)[C@@H]1OP(=O)([O-])[O-])[C@@H](O)C(=O)NCCC(=O)NCCSC(=O)CC(=O)[O-]
- holo-[polyketide synthase] (MNXM1563398; rheaG:18421)
- NADPH (MNXM738702; chebi:57783), C21H26N7O17P3, charge -4, SMILES NC(=O)C1=CN([C@@H]2O[C@H](COP(=O)([O-])OP(=O)([O-])OC[C@H]3O[C@@H](N4C=NC5=C4N=CN=C5N)[C@H](OP(=O)([O-])[O-])[C@@H]3O)[C@@H](O)[C@H]2O)C=CC1
- CO2 (MNXM13; chebi:16526), CO2, charge 0, SMILES O=C=O
- dodecapentaneoyl-[polyketide synthase] (MNXM1563399; rheaG:18432)
- NADP(+) (MNXM5; chebi:58349), C21H25N7O17P3, charge -3, SMILES NC(=O)C1=CC=C[N+]([C@@H]2O[C@H](COP(=O)([O-])OP(=O)([O-])OC[C@H]3O[C@@H](N4C=NC5=C4N=CN=C5N)[C@H](OP(=O)([O-])[O-])[C@@H]3O)[C@@H](O)[C@H]2O)=C1
- CoA (MNXM727276; chebi:57287), C21H32N7O16P3S, charge -4, SMILES CC(C)(COP(=O)([O-])OP(=O)([O-])OC[C@H]1O[C@@H](N2C=NC3=C2N=CN=C3N)[C@H](O)[C@@H]1OP(=O)([O-])[O-])[C@@H](O)C(=O)NCCC(=O)NCCS
- H2O (WATER; mnx:WATER), H2O, charge 0, SMILES [H]O[H]

The same reaction in each source database:
- Rhea 74727: holo-[polyketide synthase] + 5 malonyl-CoA + acetyl-CoA + 5 NADPH + 10 H(+) = dodecapentaneoyl-[polyketide synthase] + 5 CO2 + 5 NADP(+) + 6 CoA + 5 H2O
